Concerted agrin and YAP activity in the maintenance of NMJs and promoting cardiac regeneration
Linking Extracellular Matrix Agrin to the Hippo Pathway in Liver Cancer and Beyond. Sayan Chakraborty, et al. Cancers (Basel). 2018 Feb;10(2):45. PMC5836077, F7

Concerted agrin and YAP activity in the maintenance of NMJs and promoting cardiac regeneration. (A) Agrin secretion from motor nerve terminal activates Lrp4-MuSK signaling. This potentiates YAP and possibly β-catenin activity in the nucleus of muscle cells, thereby, aggregating Acetylcholine receptors (AchR) and propagating nerve impulse to the muscle cells. (B) Though adult hearts have minimal agrin expression compared to that during neonatal stages, stimulation with recombinant agrin has protective values against myocardial infarction (MI) in adult mice hearts. Mechanistically, agrin binds to and inhibits dystroglycan complex, thereby, shifting YAP into the nucleus to engage cardiomyocyte proliferation and regeneration.

Candidate Homo sapiens genes, from OCR of the figure and alias matching: LRP4, MUSK, CAT
